NOL9: innate immunity interactions
Curated in InnateDB. Organism: Homo sapiens.

RNF2 interacts with NOL9 (physical association). anti bait coimmunoprecipitation, epithelial cell, prostate gland, PMID 24457600; affinity chromatography technology, PMID 24457600